Organism: Cupriavidus necator (Alcaligenes eutrophus) (Ralstonia eutropha)

Member: 2,3-dihydroxyphenylpropionate/2,3-dihydroxicinnamic acid 1,2-dioxygenase, gene mhpB, UniProt P17295, EC 1.13.11.16
  3-(2,3-dihydroxyphenyl)propanoate + O2 = (2Z,4E)-2-hydroxy-6-oxonona-2,4-dienedioate + H(+) [RHEA:23840]
  (2E)-3-(2,3-dihydroxyphenyl)prop-2-enoate + O2 = (2Z,4E,7E)-2-hydroxy-6-oxonona-2,4,7-trienedioate + H(+) [RHEA:25054]
  Cofactors: Fe(2+)
  Function: Catalyzes the non-heme iron(II)-dependent oxidative cleavage of 2,3-dihydroxyphenylpropionic acid and 2,3-dihydroxicinnamic acid into 2-hydroxy-6-ketononadienedioate and 2-hydroxy-6-ketononatrienedioate, respectively. Also catalyzes the cleavage of catechol.

Pathway: 3-phenylpropanoate degradation (aromatic compound metabolism) in Cupriavidus necator (Alcaligenes eutrophus) (Ralstonia eutropha).
